Participants:
- gamma-terpinene [γ-terpinene]: CHEBI:10577; formula C10H16, charge 0; SMILES CC1=CCC(C(C)C)=CC1
- 2 x reduced [NADPH--hemoprotein reductase]: GENERIC:11964; reactive part FMNH2 (CHEBI:57618)
- 2 x O2 [dioxygen]: CHEBI:15379; formula O2, charge 0; SMILES O=O
- thymol: CHEBI:27607; formula C10H14O, charge 0; SMILES Cc1ccc(C(C)C)c(O)c1
- 2 x oxidized [NADPH--hemoprotein reductase]: GENERIC:11965; reactive part FMN (CHEBI:58210)
- 2 x H(+) [hydron]: CHEBI:15378; formula H, charge 1; SMILES [H+]
- 3 x H2O [water]: CHEBI:15377; formula H2O, charge 0; SMILES O
Reaction SMILES (left to right): CC1=CCC(C(C)C)=CC1.CC1=C(C)C=C2C(=C1)NC1=C(NC(=O)NC1=O)N2C[C@H](O)[C@H](O)[C@H](O)COP(=O)([O-])[O-].CC1=C(C)C=C2C(=C1)NC1=C(NC(=O)NC1=O)N2C[C@H](O)[C@H](O)[C@H](O)COP(=O)([O-])[O-].O=O.O=O>>CC1=CC(O)=C(C(C)C)C=C1.CC1=C(C)C=C2C(=C1)/N=C1/C(=O)[N-]C(=O)N=C1N2C[C@H](O)[C@H](O)[C@H](O)COP(=O)([O-])[O-].CC1=C(C)C=C2C(=C1)/N=C1/C(=O)[N-]C(=O)N=C1N2C[C@H](O)[C@H](O)[C@H](O)COP(=O)([O-])[O-].[H]O[H].[H]O[H].[H]O[H].[H+].[H+]
Status: approved, chemically balanced.

Enzymes curated in Swiss-Prot (1 proteins, 1 organisms):
- Origanum vulgare (Wild marjoram): CYP71D178, Cytochrome P450 71D178 (P0DO35; physiological direction left-to-right; experimental)

These participants make up RHEA:67408: gamma-terpinene + 2 reduced [NADPH--hemoprotein reductase] + 2 O2 = thymol + 2 oxidized [NADPH--hemoprotein reductase] + 3 H2O + 2 H(+)
Comment: Published in: C. Crocoll. (2010) Biosynthesis of the phenolic monoterpenes, thymol and carvacrol, by terpene synthases and cytochrome P450s in oregano and thyme. PhD Thesis. Friedrich-Schiller-Universitat, Jena, Germany
